EC 4.2.3.48: (3S,6E)-nerolidol synthase

Other names: (3S)-(E)-nerolidol synthase; (E)-nerolidol synthase; nerolidol synthase
Class: Lyases (EC 4.-.-.-) > Carbon-oxygen lyases (EC 4.2.-.-) > Acting on phosphates (EC 4.2.3.-)
Reaction catalysed:
- (2E,6E)-farnesyl diphosphate + H2O = (3S,6E)-nerolidol + diphosphate
Rhea reactions: (2E,6E)-farnesyl diphosphate + H2O = (3S,6E)-nerolidol + diphosphate (RHEA:27530)
Comments:
- The enzyme catalyzes a step in the formation of 4,8-dimethyl-1,3(E),7-nonatriene, a key signal molecule in induced plant defense mediated by the attraction of enemies of herbivores.
- Nerolidol is a naturally occurring sesquiterpene found in the essential oils of many types of plants.
Cofactors recorded on its proteins: Mg(2+) (5), Mn(2+) (4)
Pathways recorded on its proteins:
- Secondary metabolite biosynthesis; terpenoid biosynthesis (5)

Swiss-Prot proteins (5 in 4 organisms):
- Fragaria ananassa (Strawberry) (Fragaria chiloensis x Fragaria virginiana): P0CV94, P0CV95
- Fragaria vesca (Woodland strawberry) (Potentilla vesca): P0CV96
- Selaginella moellendorffii (Gemmiferous spikemoss) (Kungiselaginella moellendorffii): SELMODRAFT_413294 (D8RNZ9)
- Zea mays (Maize): TPS2 (Q29VN2)
